Reaction: Reduced acceptor + all-trans-neurosporene + O2 = all-trans-lycopene + Acceptor + 2 H2O
Not balanced or not checked.
Compounds:
- Reduced acceptor (MNXM1102419; keggC:C00030)
- all-trans-neurosporene (MNXM1370532; chebi:16833), C40H58, charge 0, SMILES CC(C)=CCC/C(C)=C/C=C/C(C)=C/C=C/C(C)=C/C=C/C=C(C)/C=C/C=C(\C)CC/C=C(\C)CCC=C(C)C
- O2 (MNXM735438; chebi:15379), O2, charge 0, SMILES O=O
- all-trans-lycopene (MNXM1364638; chebi:15948), C40H56, charge 0, SMILES CC(C)=CCC/C(C)=C/C=C/C(C)=C/C=C/C(C)=C/C=C/C=C(C)/C=C/C=C(C)/C=C/C=C(\C)CCC=C(C)C
- Acceptor (MNXM8975; keggC:C00028)
- H2O (WATER; mnx:WATER), H2O, charge 0, SMILES [H]O[H]

The same reaction in each source database:
- KEGG: all-trans-Neurosporene + Reduced acceptor + Oxygen <=> Lycopene + Acceptor + 2 H2O

Names: neurosporene,hydrogen-donor:oxygen oxidoreductase; 9,9'-di-cis-zeta-carotene desaturase; all-trans-zeta-carotene desaturase; phytoene desaturase (3,4-didehydrolycopene-forming); phytoene desaturase (lycopene-forming)
EC numbers: 1.3.5.6 (9,9'-di-cis-zeta-carotene desaturase); 1.3.99.26 (all-trans-zeta-carotene desaturase); 1.3.99.30 (phytoene desaturase (3,4-didehydrolycopene-forming)); 1.3.99.31 (phytoene desaturase (lycopene-forming))
Source identifiers: KEGG R04800
MetaNetX MNXR109125
